# RPS6KA4 (ribosomal protein S6 kinase A4)

Organism: Homo sapiens
Source: iPTMnet

Substrates (phosphorylation sites) (6):
- ATF1 (activating transcription factor 1): S63 (HPRD); S63 (neXtProt); S63 (UniProt); PMID 20068231, 8663317, 11909979, 18690222, 18794154
- CREB1 (cAMP responsive element binding protein 1): S133 (HPRD); S119 (SIGNOR); S119 (UniProt); PMID 11175347, 8688081, 9687510, 9829964, 17668895, 15733869
- FOS (Fos proto-oncogene, AP-1 transcription factor subunit): S362 (SIGNOR); PMID 22187936, 8248197
- HMGN1 (high mobility group nucleosome binding domain 1): S7 (HPRD); S7 (neXtProt); PMID 11438671, 12773393, 17924679, 20166139
- RELA (RELA proto-oncogene, NF-kB subunit): S276 (neXtProt); S276 (SIGNOR); S276 (UniProt); PMID 19933278, 17183360, 12628924
- RPS6KA4 (ribosomal protein S6 kinase A4): T687 (HPRD); T681 (HPRD); S196 (neXtProt); S196 (SIGNOR); PMID 17192257, 18691976, 18767875, 19664994, 10806207, 17429437
